TSH action
Role of Thyroid Hormones in Skeletal Development and Bone Maintenance. J. H. Duncan Bassett, et al. Endocr Rev. 2016 Apr;37(2):135-187. PMC4823381, F2

TSH action. Binding of TSH to the TSHR results in activation of G protein-coupled downstream signaling including: 1) the adenylyl cyclase (AC), cAMP, protein kinase A (PKA), and the cAMP response element binding (CREB) protein; or 2) phospholipase C (PLC), inositol triphosphate (IP3), and intracellular calcium pathway; or 3) the PLC, diacylglycerol (DAG), protein kinase C (PKC), and signal transducer and activator of transcription 3 (STAT3) pathway. PIP2, phosphatidylinositol 4,5-bisphosphate.

Candidate Homo sapiens genes, from OCR of the figure and alias matching: PLCG1, PLCD1, PLCB4, ADCY8, ADCY9, PLCB3, CREB3L2, PRKACG, PRKAR1A, ATF1, PLCG2, CREB3L3, CREB3L1, CREB5, PLCB1, PLCE1, PRKCZ, PLCD3, ADCY3, ADCY5, PLCB2, ADCY2, GNAS, PRKACA, ADCY6, CREB1, ATF2, CREM, CREB3L4, PRKAR2A, PRKAR2B, PRKD3, PRKCA, GNA11, PLCD4, PLCZ1, STAT3, PRKACB, PRKCQ, ADCY4, GNAQ, PRKAR1B, PRKCB, ADCY1, PRKCH, GNA14, TSHR, GNA15, PRKCI, PRKCD, ADCY7, CREB3, ADCY10, PRKCG, GNAL, PRKCE
